CAMK2D
Organism: Homo sapiens
Modification: phosphorylation
Protein name: Calcium/calmodulin-dependent protein kinase type II subunit delta

Substrates and sites (the sources may list a subunit or partner of the modifying enzyme):
1. ADCY3: Ser1076 [KEA; PMID 8798667, 9768837]
2. ATP2A2: Ser38 [KEA; PMID 7929371]
3. CACNB2: Thr499 [PhosphoSite]; Thr554 [PhosphoSite, SIGNOR; PMID 20194790]
4. CAMK2D: Thr287 [PhosphoSite]; Ser315 [HPRD, KEA, PhosphoSite, phosphoELM; PMID 17192257, 18691976, 20068231, 20166139]; Ser319 [HPRD, KEA, PhosphoSite, phosphoELM; PMID 17192257, 18691976, 20068231]; Thr331 [HPRD, KEA, PhosphoSite; PMID 17192257, 18691976, 20166139]; Ser333 [HPRD, KEA, PhosphoSite; PMID 17192257, 18691976, 19413330]; Ser334 [HPRD, KEA, PhosphoSite; PMID 17192257, 18691976]; Thr337 [HPRD, KEA, PhosphoSite, phosphoELM; PMID 17192257, 18452278, 18691976, 20166139]
5. CEACAM1: Thr457 [PhosphoSite, SIGNOR; PMID 24302721]; Ser459 [PhosphoSite]
6. CEBPB: Ser325 [KEA; PMID 1314426]
7. CFL2: Ser24 [KEA; PMID 9677407]
8. CREB1: Ser133 [KEA; PMID 11018520, 11160957, 11175347, 11698596, 11909979, 11969286, 12235136, 12356771, 15733869, 7958915, 8688081, 8887554, 9528766, 9687510, 9829964]; Ser142 [KEA; PMID 7958915]
9. CREM: Ser87 [HPRD, KEA, PhosphoSite; PMID 8404858]; Ser120 [HPRD; PMID 8404858]
10. DLG1: Ser232 [KEA; PMID 12933808]
11. FLNA: Ser2523 [KEA; PMID 11290523]
12. GFAP: Ser13 [KEA; PMID 12177195, 12686604, 2114109, 2155236, 7822264, 9099667]; Ser17 [KEA; PMID 12177195, 2114109, 2155236, 7822264]; Ser38 [KEA; PMID 12177195, 12686604, 2114109, 2155236, 7822264, 9099667]
13. GLO1: Thr107 [PhosphoSite]
14. GRIA1: Ser849 [KEA; PMID 12609872, 8663994, 9407043]
15. HDAC4: Ser210 [PhosphoSite, SIGNOR; PMID 17179159]
16. HSF1: Ser230 [KEA, PhosphoNetworks; PMID 11447121, 15302935]
17. ITPR2: Ser150 [SIGNOR; PMID 23019322]
18. KCND2: Ser438 [KEA; PMID 15071113]; Ser459 [KEA; PMID 15071113]
19. KCNJ11: Thr224 [PhosphoSite, SIGNOR; PMID 23223335]
20. KCNQ1: Thr482 [PhosphoSite]; Ser484 [PhosphoSite, SIGNOR; PMID 29410121]
21. KRT18: Ser53 [KEA; PMID 1374067, 15368451, 7523419]
22. KRT8: Ser432 [KEA; PMID 11788583, 9054461, 9524113, 97207326]
23. OCLN: Ser471 [PhosphoSite]
24. PEA15: Ser116 [KEA; PMID 12808093, 9721757]
25. PLCB3: Ser537 [KEA; PMID 11325525, 15302935, 16126727]
26. PPP1R14A: Thr38 [KEA; PMID 11287002, 12030846, 12604330, 15003508, 15184667, 15665049]
27. QDPR: Ser223 [KEA; PMID 8137944]
28. RYR2: Ser2808 [dbPTM; PMID 10830164, 20056922]; Ser2814 [dbPTM; PMID 20056922]
29. SCN5A: Ser516 [PhosphoSite, SIGNOR; PMID 22514276, 33410863]; Ser571 [SIGNOR; PMID 33410863]; Thr594 [PhosphoSite, SIGNOR; PMID 22514276, 33410863]; Ser1934 [SIGNOR; PMID 28882890]; Ser1985 [SIGNOR; PMID 28882890]
30. SCN8A: Ser561 [SIGNOR; PMID 32611770]; Ser641 [SIGNOR; PMID 32611770]; Thr642 [SIGNOR; PMID 32611770]
31. TH: Ser19 [KEA; PMID 11359875, 1680128, 6150037, 7901013]
32. TPD52: Ser176 [HPRD, PhosphoSite, SIGNOR, phosphoELM; PMID 20032513, 20946871]
33. TTN: Ser11878 [PhosphoSite]; Thr11922 [PhosphoSite]; Thr11932 [PhosphoSite]; Thr11969 [PhosphoSite]; Ser12022 [PhosphoSite]
34. VIM: Ser83 [HPRD, KEA, PhosphoSite, SIGNOR, phosphoELM; PMID 10852918, 15345747, 18669648, 20068231, 20166139, 12761892, 16140754, 9794428]
35. VPS72: Thr86 [KEA; PMID 7702631]; Thr137 [KEA; PMID 7702631]; Thr168 [KEA; PMID 7702631]
36. YWHAB: Ser59 [KEA; PMID 12619878]; Ser65 [KEA; PMID 12619878]